SIT4 (SGD:S000002205)
Organism: Saccharomyces cerevisiae S288C
Type: Gene Ontology causal activity model

Annotated activities:
- SIT4 acts in regulation of fungal-type cell wall organization [PMID 12080055]
- SIT4 acts in DNA repair [PMID 15150670]
- SIT4 acts in intracellular signal transduction [PMID 12080055]
- SIT4 acts in tRNA wobble uridine modification [PMID 18755837]
- SIT4 acts in cellular response to oxidative stress [PMID 18357452]
- SIT4 acts in regulation of actin cytoskeleton organization [PMID 12080055]
- SIT4 acts in G1/S transition of mitotic cell cycle [PMID 1848673]
- SIT4 has protein serine/threonine phosphatase activity; input SFB3 [PMID 23864707]
- SIT4 has protein serine/threonine phosphatase activity; input SEC31 [PMID 23864707]
Other statements:
- SIT4 (located in cytoplasm) [PMID 14562095]
- SIT4 (located in nucleus) [PMID 14562095]
- SIT4 (part of protein phosphatase type 2A complex) [PMID 8600023]